Pathway: 3-deoxy-D-manno-octulosonate biosynthesis
Organism: Delftia acidovorans (strain DSM 14801 / SPH-1)

Class: Carbohydrate biosynthesis

Sub-pathway: 3-deoxy-D-manno-octulosonate from D-ribulose 5-phosphate
Step 2 of 3: 2-dehydro-3-deoxyphosphooctonate aldolase, gene kdsA (Daci_5106), UniProt A9BN40, EC 2.5.1.55
  D-arabinose 5-phosphate + phosphoenolpyruvate + H2O = 3-deoxy-alpha-D-manno-2-octulosonate-8-phosphate + phosphate [RHEA:14053]
  Location: Cytoplasm
  Evidence for the pathway: by sequence model
